Pathway figure: Conceptual model for establishment and maintenance of cyanobacteria on feathermoss
Paper: Feathermoss and epiphytic Nostoc cooperate differently: expanding the spectrum of plant–cyanobacteria symbiosis. Denis Warshan, et al. ISME J. 2017 Dec;11(12):2821-2833. PMC5702739, F5

Caption: Conceptual model for establishment and maintenance of cyanobacteria on feathermoss. A putative time-line includes the following steps: (1) moss releases NO into the environment, which is sensed by the heme NO-binding protein (H-NOX) fused with associated histidine kinase (HK), (2) cyanobacteria respond with reactive nitrogen species mediation by the secretion of flavorubredoxin (F) and FG-GAP repeat-containing protein (G) as chemical cues to the host and other cyanobacteria, (3) NO signaling pathway triggers hormogonia differentiation (hrm locus) and gas vesicle formation (gvp locus), (4) chemotaxis and motility (ptx, pix and hmp loci and pil and hsp loci, respectively), (5) cyanobacteria colonize the moss and differentiate into vegetative stage, (6) the host signals to the cyanobacteria through NO for spatial localization and re-direction of the hormogonia, (7) increased NO signaling induces biofilm formation to favor host–symbiont NO-mediated communication and enhance currency exchange, (8) production of aliphatic sulfonate (AS) compound and transfer from the host to the cyanobacteria. The cyanobacteria provide N as amino acid (AA) to the moss. Newly described loci/function are in bold.
